# N5-Citryl-D-ornithine
KEGG compound C22101
Also called: delta-Citryl-D-ornithine; N5-[(S)-Citryl]-D-ornithine

[Properties]
Formula: C11H18N2O8
Exact mass: 306.1063
Mol weight: 306.27

[Reactions]
D-Ornithine + Citrate + ATP <=> N5-Citryl-D-ornithine + AMP + Diphosphate (R12353, EC 6.3.2.58)
N5-Citryl-D-ornithine + Citrate + ATP <=> Staphyloferrin A + AMP + Diphosphate (R12354, EC 6.3.2.57)

[Pathways]
Biosynthesis of various siderophores (map00975)
Metabolic pathways (map01100)
Biosynthesis of secondary metabolites (map01110)

[Modules]
Staphyloferrin A biosynthesis, L-ornithine => staphyloferrin A (M00876)

[Cross-references]
PubChem: 384585159
